MNXR205271: reaction in the MetaNetX namespace

Reaction: 6-oxoprostaglandin E1 + NADH + H(+) = 6-oxoprostaglandin F1alpha + NAD(+)
Mass and charge balanced.

The same reaction in each source database:
- VMH HMR_1319: h + Nicotinamide adenine dinucleotide - reduced + 6-Ketoprostaglandin E1 => Nicotinamide adenine dinucleotide + 6-oxo-prostaglandin F1alpha
